Wnt secretory pathway (Canonical) ( Canonical Wnt signaling pathway Diagram )

Organism: Homo sapiens
Source: INOH (Pathway Commons 12) P217

References, PMID: 15473860

Steps in order:

Step 1: Palmitoylation
Wnt → Wnt {palmitoylated}
Takes place in: endoplasmic reticulum
Catalyst: Porcupine [integral component of endoplasmic reticulum membrane]
Where:
  Wnt: family of Homo sapiens WNT10A, WNT1, WNT5B, WNT7A, WNT8A, WNT11, WNT10B, WNT7B, WNT4, WNT3A, WNT3, WNT9B, WNT9A, WNT8B, WNT2B, WNT2, WNT16, WNT5A, WNT6; Caenorhabditis elegans mom-2; Drosophila melanogaster wg
  Porcupine: family of Caenorhabditis elegans mom-1; Drosophila melanogaster por
References, PMID: 15473860, 10694878, 12717451, 9288750, 8985181, 15166250
Leads to: step 2

Step 2: Translocation
Wnt {palmitoylated} [endoplasmic reticulum] → Wnt {palmitoylated} [extracellular]
References, PMID: 15473860

Participating genes (19): WNT1, WNT10A, WNT10B, WNT11, WNT16, WNT2, WNT2B, WNT3, WNT3A, WNT4, WNT5A, WNT5B, WNT6, WNT7A, WNT7B, WNT8A, WNT8B, WNT9A, WNT9B
Caenorhabditis elegans genes: mom-1, mom-2
Drosophila melanogaster genes: por, wg